Pathway: chorismate biosynthesis
Organism: Lactococcus lactis subsp. cremoris (strain MG1363)

Class: Metabolic intermediate biosynthesis

Sub-pathway: chorismate from D-erythrose 4-phosphate and phosphoenolpyruvate
Step 2 of 7: 3-dehydroquinate synthase, gene aroB (llmg_1938), UniProt A2RMH5, EC 4.2.3.4
  7-phospho-2-dehydro-3-deoxy-D-arabino-heptonate = 3-dehydroquinate + phosphate [RHEA:21968]
  Cofactors: Co(2+), Zn(2+), NAD(+)
  Location: Cytoplasm
  Function: Catalyzes the conversion of 3-deoxy-D-arabino-heptulosonate 7-phosphate (DAHP) to dehydroquinate (DHQ).
  Evidence for the pathway: by sequence model
Step 3 of 7: 3-dehydroquinate dehydratase, gene aroD (llmg_0782), UniProt A2RJD1, EC 4.2.1.10
  3-dehydroquinate = 3-dehydroshikimate + H2O [RHEA:21096]
  Function: Involved in the third step of the chorismate pathway, which leads to the biosynthesis of aromatic amino acids. Catalyzes the cis-dehydration of 3-dehydroquinate (DHQ) and introduces the first double bond of the aromatic ring to yield 3-dehydroshikimate.
  Evidence for the pathway: by sequence model
Step 4 of 7: Shikimate dehydrogenase (NADP(+)), gene aroE (llmg_1939), UniProt A2RMH6, EC 1.1.1.25
  shikimate + NADP(+) = 3-dehydroshikimate + NADPH + H(+) [RHEA:17737]
  Function: Involved in the biosynthesis of the chorismate, which leads to the biosynthesis of aromatic amino acids. Catalyzes the reversible NADPH linked reduction of 3-dehydroshikimate (DHSA) to yield shikimate (SA).
  Evidence for the pathway: by sequence model
Step 5 of 7: Shikimate kinase, gene aroK (llmg_1925), UniProt P43906, EC 2.7.1.71
  shikimate + ATP = 3-phosphoshikimate + ADP + H(+) [RHEA:13121]
  Cofactors: Mg(2+)
  Location: Cytoplasm
  Function: Catalyzes the specific phosphorylation of the 3-hydroxyl group of shikimic acid using ATP as a cosubstrate.
  Evidence for the pathway: by sequence model
Step 6 of 7: 3-phosphoshikimate 1-carboxyvinyltransferase, gene aroA (llmg_1926), UniProt P43905, EC 2.5.1.19
  3-phosphoshikimate + phosphoenolpyruvate => 5-O-(1-carboxyvinyl)-3-phosphoshikimate + phosphate [RHEA:21256]
  Location: Cytoplasm
  Function: Catalyzes the transfer of the enolpyruvyl moiety of phosphoenolpyruvate (PEP) to the 5-hydroxyl of shikimate-3-phosphate (S3P) to produce enolpyruvyl shikimate-3-phosphate and inorganic phosphate.
  Evidence for the pathway: by sequence model
Step 7 of 7: Chorismate synthase, gene aroC (llmg_1934), UniProt A2RMH2, EC 4.2.3.5
  5-O-(1-carboxyvinyl)-3-phosphoshikimate = chorismate + phosphate [RHEA:21020]
  Cofactors: FMNH2
  Evidence for the pathway: by sequence model
